A KEGG ortholog group

Name of this ortholog: low affinity K(+) transporter
KEGG ortholog K28813
Symbol: KCH
